L21_leader regulon
Oenococcus oeni PSU-1, RegPrecise 3

Biological process: Ribosome biogenesis
Regulator family: RF00559
Regulog: L21_leader - Lactobacillaceae
Regulator type: RNA regulatory element
Size: 2 genes in 1 operons
Method: comparative genomics reconstruction; positions are relative to the first gene's start codon

Regulated operons:
Operon rplU-rpmA
  Element: CAATGCTTCAACCAC... at -75 (score 38.8)
  rplU (OEOE_0957): LSU ribosomal protein L21p
  rpmA (OEOE_0958): LSU ribosomal protein L27p
